Organism: Cavia porcellus
EC: 1.2.3.1, 1.2.3.9, 1.17.3.-, 1.2.3.8
Specific function: Oxidase with broad substrate specificity, oxidizing aromatic azaheterocycles, such as N1-methylnicotinamide, N-methylphthalazinium and phthalazine, as well as aldehydes, such as benzaldehyde, retinal, pyridoxal, and vanillin. Plays a key role in the metabolism of xenobiotics and drugs containing aromatic azaheterocyclic substituents. Participates in the bioactivation of prodrugs such as famciclovir, catalyzing the oxidation step from 6-deoxypenciclovir to penciclovir, which is a potent antiviral agent. Is probably involved in the regulation of reactive oxygen species homeostasis. May be a prominent source of superoxide generation via the one-electron reduction of molecular oxygen. Also may catalyze nitric oxide (NO) production via the reduction of nitrite to NO with NADH or aldehyde as electron donor. May play a role in adipogenesis.
Domains: Ald_Xan_dh_C (PF01315), Ald_Xan_dh_C2 (PF02738), CO_deh_flav_C (PF03450), FAD_binding_5 (PF00941), Fer2 (PF00111), Fer2_2 (PF01799)

## Associated metabolites
6-Deoxypenciclovir; Phthalazine

## Gene Ontology
Biological process: drug metabolic process
Cellular component: cytosol
Molecular function: heptaldehyde:oxygen oxidoreductase activity; geranial:oxygen oxidoreductase activity; retinal oxidase activity; FAD binding; electron carrier activity; NAD binding; protein homodimerization activity; flavin adenine dinucleotide binding; iron ion binding; aldehyde oxidase activity; 2 iron, 2 sulfur cluster binding; molybdopterin cofactor binding

## References
PMID 9224775, PMID 23263164, PMID 21993624, PMID 7786031

Protein: Aldehyde oxidase 1 (gene AOX1, UniProt H9TB17, HMDBP12344); also called Azaheterocycle hydroxylase 1